MNXR177660: RXN0-3741.c

Reaction: Deoxy-Ribonucleoside-Monophosphates + H2O = Deoxy-Ribonucleosides + phosphate
Not balanced or not checked.
EC numbers: 3.1.3.-; 3.1.3.89 (5'-deoxynucleotidase)

The same reaction in each source database:
- ModelSEED rxn26068 (RXN0-3741.c): H2O + Deoxy-Ribonucleoside-Monophosphates = Phosphate + Deoxy-Ribonucleosides
